A KEGG ortholog group

## Functional classification
- KEGG Orthology (KO) > Brite Hierarchies > Protein families: genetic information processing > Chaperones and folding catalysts
- Enzymes > 5. Isomerases > 5.2  cis-trans-Isomerases > 5.2.1  cis-trans Isomerases (only sub-subclass identified to date) > 5.2.1.8  peptidylprolyl isomerase
- Chaperones and folding catalysts > Protein folding catalysts > Peptidyl prolyl isomerase > Parvulin

The ortholog described above: peptidyl-prolyl cis-trans isomerase NIMA-interacting 4
KEGG ortholog K09579
Symbol: PIN4
EC: 5.2.1.8

## Genes in model organisms
- Homo sapiens (human): PIN4
- Mus musculus (house mouse): Pin4
- Drosophila melanogaster (fruit fly): CG11858
- Caenorhabditis elegans (nematode): pinn-4
- Arabidopsis thaliana (thale cress): AT1G26550
- Rattus norvegicus (rat): 134480580, Pin4
- Danio rerio (zebrafish): pin4
- Oryza sativa japonica (Japanese rice): 4347035

## References
- Fujiyama-Nakamura S et al. Parvulin (Par14), a peptidyl-prolyl cis-trans isomerase, is a novel rRNA processing factor that evolved in the metazoan lineage. Mol Cell Proteomics 8:1552-65 (2009) doi:10.1074/mcp.M900147-MCP200
